MNXR102767: Phosphatidylinositol 4-phosphate 5-kinase (C16:0,C16:0)

Reaction: 1-Phosphatidyl-1D-myo-inositol 4-phosphate (homo sapiens, C16:0, C16:0) + ATP = Phosphatidylinositol 4,5-bisphosphate (homo sapiens, C16:0, C16:0) + ADP
Not balanced or not checked.
Compounds:
- 1-Phosphatidyl-1D-myo-inositol 4-phosphate (homo sapiens, C16:0, C16:0) (MNXM146433; biggM:pail4p_hs_16_0_16_0)
- ATP (MNXM3; chebi:30616), C10H12N5O13P3, charge -4, SMILES NC1=NC=NC2=C1N=CN2[C@@H]1O[C@H](COP(=O)([O-])OP(=O)([O-])OP(=O)([O-])[O-])[C@@H](O)[C@H]1O
- Phosphatidylinositol 4,5-bisphosphate (homo sapiens, C16:0, C16:0) (MNXM146601; biggM:pail45p_hs_16_0_16_0)
- ADP (MNXM40333; chebi:456216), C10H12N5O10P2, charge -3, SMILES NC1=NC=NC2=C1N=CN2[C@@H]1O[C@H](COP(=O)([O-])OP(=O)([O-])[O-])[C@@H](O)[C@H]1O

The same reaction in each source database:
- BiGG PI4P5K_16_0_16_1 (Phosphatidylinositol 4-phosphate 5-kinase (C16:0,C16:0)): ADP C10H12N5O10P2 + H+ + Phosphatidylinositol 4,5-bisphosphate (homo sapiens, C16:0, C16:0) = ATP C10H12N5O13P3 + 1-Phosphatidyl-1D-myo-inositol 4-phosphate (homo sapiens, C16:0, C16:0)
